Regulon: FabR regulon
Species: Shewanella woodyi ATCC 51908
Database: RegPrecise 3
Biological process: Fatty acid biosynthesis
Effector: Unsaturated acyl-ACP; Unsaturated acyl-CoA
Regulator family: TetR
Regulator locus tag: Swoo_4711
Regulog: FabR - Shewanellaceae
Regulator type: Transcription factor
Regulation mode: repressor
Size: 11 genes in 8 operons
Method: comparative genomics reconstruction; positions are relative to the first gene's start codon

Regulated operons:
- hylII. Site: AGCTTACACGTGTACGCT at -88 (score 6.5). Genes: hylII (Swoo_2594): COG1272: Predicted membrane protein hemolysin III homolog.
- lcfE. Site: GAGGTACACCTGTACGCT at -34 (score 5). Genes: lcfE (Swoo_4860): Long-chain-fatty-acid--CoA ligase (EC 6.2.1.3).
- fadL. Site: AGCTTACAACTGTACACC at -318 (score 5.3). Genes: fadL (Swoo_3037): Long-chain fatty acid transport protein.
- pfaR-pfaA-pfaB-pfaC. Site: AATAAACACGTGTAAGCT at -205 (score 4.6). Genes: pfaR (Swoo_1424): transcriptional regulator for synthesis of eicosapentaenoic acid, PfaR; pfaA (Swoo_1423): omega-3 polyunsaturated fatty acid synthase subunit, PfaA; pfaB (Swoo_1422): omega-3 polyunsaturated fatty acid synthase subunit, PfaB; pfaC (Swoo_1421): omega-3 polyunsaturated fatty acid synthase subunit, PfaC.
- fadE3. Site: AGCGTACAGGTGTAAGCC at -167 (score 6.1). Genes: fadE3 (Swoo_1504): Acyl-CoA dehydrogenase, short-chain specific (EC 1.3.99.2).
- fabR. Site: AGCGTACATCTGTACGCT at -128 (score 6.3). Genes: fabR (Swoo_4711): Unsaturated fatty acid biosythesis repressor FabR, TetR family.
- fabA. Site: AGCTTACACGTGTTCGCT at -56 (score 6.3). Genes: fabA (Swoo_2148): 3-hydroxydecanoyl-[acyl-carrier-protein] dehydratase (EC 4.2.1.60).
- OLE1. Site: AGCGTACAGATGTACGCT at -41 (score 6.3). Genes: OLE1 (Swoo_4712): Fatty acid desaturase (EC 1.14.19.1).
